Pathway figure: Pathway for the catabolism of 3HPP in E
Paper: Biodegradation of Aromatic Compounds by Escherichia coli. Eduardo Díaz, et al. Microbiol Mol Biol Rev. 2001 Dec;65(4):523-569. PMC99040, F2
Automatic matches of the figure's words to Homo sapiens gene names (unchecked): TCF23

Caption: Pathway for the catabolism of 3HPP in E. coli. (A) Genetic map of the chromosomal mhp cluster. Relevant genes are indicated by blocks: genes with similar shading participate in the same enzymatic step or in the same functional unit (route) of the pathway. Regulatory and transport genes are shown by solid and vertically striped blocks, respectively. Genes flanking the mhp cluster (lacI and yaiL) are represented by thick lines. The arrows show the directions of gene transcription. Bent arrows represent the Pr and Pa promoters. The location of the BIME is shown. The inactive and active forms of the MhpR activator are represented by empty and solid hexagons, respectively. + indicates transcriptional activation. The inducer molecule (3HPP and 3HCI) is represented by a solid circle. (B) Biochemistry of the 3HPP catabolic pathway. The metabolites are 3HPP, DHPP (2,3-dihydroxyphenlypropionic acid), HKNDA (2-hydroxy-6-keto-nona-2,4-diene 1,9-dioic acid), HPDA (2-hydroxy-penta-2,4-dienoic acid), and HKP (4-hydroxy-2-ketopentanoic acid). The enzymes are MhpA (3HPP monooxygenase), MhpB, (DHPP 1,2 dioxygenase), MhpC (HKNDA hydrolase), MhpD (HPDA hydratase), MhpE (HKP aldolase), and MhpF (acetaldehyde dehydrogenase [acylating]). The 3HPP transport protein (MhpT) is represented by a thick arrow. Out and In indicate outside and inside the cell, respectively.
